Relations of Homo sapiens PRKAB1 in Comparative Toxicogenomics Database, through Pathway Commons
Pathway Commons computed the links between genes from records about chemicals. Many just mean that two genes share a chemical or a treatment in the cited papers.

PRKAB1 has its expression controlled by NR1I2 [PMID 29908302].
PRKAB1 is affected by (-)-demecolcine [PMID 23649840]; (S)-colchicine [PMID 24211769]; 2,2',4,4'-Tetrabromodiphenyl ether [PMID 31675489]; 2,3,7,8-tetrachlorodibenzodioxine [PMID 11007951, 21215274, 28213091]; 2,4,6-tribromophenol [PMID 31675489]; 2,4-dibromophenyl 2,4,6-tribromophenyl ether [PMID 31675489]; 3,3',5,5'-tetrabromobisphenol A [PMID 31675489]; 3-methylcholanthrene [PMID 20348232]; FR900359 [PMID 37730182]; N(alpha)-methyl-L-tryptophan [PMID 31054353]; acrolein [PMID 32699268]; adenine [PMID 24211769]; aflatoxin B1 [PMID 19770486, 21641981, 22100608, 27153756]; alpha-pinene [PMID 32699268]; ammonium chloride [PMID 29908302]; aristolochic acid A [PMID 33212167]; benzo[a]pyrene [PMID 20106945, 21569818, 21632981, 22316170]; bisphenol A [PMID 31601247, 31675489]; cadmium dichloride [PMID 18804290, 25596134]; caffeine [PMID 35688186]; chloroacetaldehyde [PMID 25596134]; cisplatin [PMID 21532991, 25596134, 27392435]; clodronic acid [PMID 25596134]; copper(II) sulfate [PMID 19549813]; cyclosporin A [PMID 20106945, 25596134].
PRKAB1 is affected by decabromodiphenyl ether [PMID 31675489]; dioscin [PMID 29990575]; dioxygen [PMID 25596134]; ethyl methanesulfonate [PMID 23649840]; etoposide [PMID 24211769]; fenofibrate [PMID 25545733]; formaldehyde [PMID 23649840]; fulvestrant [PMID 31601247]; hydroxyurea [PMID 24211769]; ifosfamide [PMID 25596134]; levonorgestrel [PMID 19074003]; methyl methanesulfonate [PMID 23649840]; morin [PMID 28689916]; ozone [PMID 32699268]; quercetin [PMID 21632981]; rotenone [PMID 33512557]; testosterone undecanoate [PMID 19074003]; volatile organic compound [PMID 32699268].
PRKAB1 is in a complex with AHR.